N6L peptide
Homo sapiens, Comparative Toxicogenomics Database, MeSH C580583

N6L peptide results in decreased activity of protein:
- MMP2, MMP9 (PMID 23109338)

N6L peptide results in increased secretion of protein:
- TIMP3 (PMID 23109338)

Interactions in context:
- [N6L peptide results in increased secretion of TIMP3 protein] which results in decreased activity of ADAM17 protein (PMID 23109338)
- [N6L peptide results in increased secretion of TIMP3 protein] which results in decreased activity of MMP2 protein (PMID 23109338)
- [N6L peptide binds to chondroitin sulfate glycosaminoglycan] which results in increased secretion of TIMP3 protein (PMID 23109338)
- [N6L peptide binds to Heparitin Sulfate] which results in increased secretion of TIMP3 protein (PMID 23109338)
